Putative gamma-glutamyltranspeptidase 3 (gene GGT3P, UniProt A6NGU5, HMDBP11748); also called GGT 3, Gamma-glutamyltransferase 3, Glutathione hydrolase 3

Organism: Homo sapiens
EC: 3.4.19.13, 2.3.2.2
Specific function: Initiates extracellular glutathione (GSH) breakdown; catalyzes the transfer of the glutamyl moiety of glutathione to amino acids and dipeptide acceptors (By similarity).

Reactions:
A (5-L-glutamyl)-peptide + an amino acid = a peptide + a 5-L-glutamyl amino acid (experimental data)

Pathways:
Glutathione metabolism (map00480)

Associated metabolites:
Glutathione; Water; Cysteinylglycine; L-Glutamic acid

Gene Ontology:
Biological process: leukotriene biosynthetic process; glutathione biosynthetic process; glutathione metabolic process
Cellular component: anchored to external side of plasma membrane; integral to membrane
Molecular function: hydrolase activity; gamma-glutamyltransferase activity